Kinetic measurements of one enzymatic reaction
Mycobacterium tuberculosis: amino-acid N-acetyltransferase (EC 2.3.1.1), argA (O33289). Source: Functional characterization of a novel ArgA from Mycobacterium tuberculosis (PMID 15838030).
  forward direction; rate law Sequential; recombinant; pH 8, 25 °C; concentration(L-Glutamine) 0.05 to 0.5 M, Km(L-Glutamine) 0.28 ± 0.04 M, Ki(L-Glutamine) 0.03 ± 0.03 M, kcat 3.333 ± 0.25 s^-1, concentration(Acetyl-CoA) 5e-05 to 0.001 M, concentration(unknown compound) 3e-08 M, Km(Acetyl-CoA) 0.00015 ± 3e-05 M
  forward direction; rate law Sequential; recombinant; pH 8, 25 °C; Km(Acetyl-CoA) 0.00015 ± 3e-05 M, kcat 3.333 ± 0.25 s^-1, concentration(L-Glutamine) 0.05 to 0.5 M, Km(L-Glutamine) 0.28 ± 0.04 M, Ki(Acetyl-CoA) 1.5e-05 ± 1.5e-05 M, concentration(unknown compound) 3e-08 M, concentration(Acetyl-CoA) 5e-05 to 0.001 M
  forward direction; inhibited by L-Arginine; rate law Hill cooperative inhibition; recombinant; pH 8, 25 °C; IC50(L-Arginine) 2.6e-05 ± 3e-06 M, concentration(L-Glutamine) 0.01 M, concentration(Acetyl-CoA) 0.001 M, concentration(unknown compound) 3e-08 M, Hill coefficient(L-Arginine) 0.6, concentration(L-Arginine) 1e-08 to 0.001 M, kcat 3.333 ± 0.25 s^-1

Reaction: L-Glutamine + Acetyl-CoA <-> Coenzyme A + N-Acetyl-L-glutamine (SABIO-RK)